Pathway figure: Apolipoprotein E and its receptors in Alzheimer’s disease: pathways, pathogenesis and therapy
Paper: Apolipoprotein E and its receptors in Alzheimer’s disease: pathways, pathogenesis and therapy. Guojun Bu. Nat Rev Neurosci. ;10(5):333-344. PMC2908393, Figure 4
Text mining of the figure suggests these Homo sapiens genes: LRP1, LDLR, VLDLR, IDE

Caption: Aβ accumulation in the brain parenchyma leads to formation of Aβ oligomers and amyloid plaques, which are toxic to neurons, whereas its accumulation in the perivascular region leads to the formation of CAA, which disrupts vessel function and is associated with cerebral haemorrhage. Aβ has a relatively short half-life in the brain, ~4 h in older mice and ~6 h in humans. Major Aβ clearance pathways include receptor-mediated clearance by cells in brain parenchyma (by neurons and glia), along the interstitial fluid (ISF) drainage pathway, through the blood-brain barrier (BBB) and proteolytic degradation by endopeptidases. The comparative effects of apoE3 and apoE4 are indicated. In all major cellular Aβ clearance pathways, LRP1 is involved and is likely to clear Aβ either directly or when Aβ binds to its chaperones that are also LRP1 ligands (e.g. apoE, α2M). LDLR function in Aβ clearance is likely to involve Aβ-apoE complexes. VLDLR also has a role in the clearance of Aβ-apoE complexes at the BBB.
